Organism: Streptococcus pneumoniae (strain ATCC 700669 / Spain 23F-1)

Sub-pathway: S-adenosyl-L-methionine from L-methionine
Step 1 of 1: S-adenosylmethionine synthase, gene metK (SPN23F06840), UniProt B8ZNB7, EC 2.5.1.6
  L-methionine + ATP + H2O = S-adenosyl-L-methionine + phosphate + diphosphate [RHEA:21080]
  Cofactors: Mg(2+), K(+)
  Location: Cytoplasm
  Evidence for the pathway: by sequence model

Pathway: S-adenosyl-L-methionine biosynthesis (amino-acid biosynthesis) in Streptococcus pneumoniae (strain ATCC 700669 / Spain 23F-1).
